Reaction: CDP (MNXM1102191) + D-abequosyl-D-mannosyl-L-rhamnosyl-D-galactose-1-diphospholipid (MNXM7012) = CDP-alpha-D-abequose (MNXM736336) + alpha-D-Man-(1->4)-alpha-L-Rha-(1->3)-alpha-D-Gal-di-trans,octa-cis-undecaprenyl diphosphate (MNXM738325)
Not balanced or not checked.

The same reaction in each source database:
- ModelSEED: CDP-abequose + D-Mannosyl-L-rhamnosyl-D-galactose-1-diphospholipid = H+ + CDP + D-abequosyl-D-mannosyl-L-rhamnosyl-D-galactose-1-diphospholipid

Names: abequosyltransferase; ABEQUOSYLTRANSFERASE-RXN.c; CDP-abequose:D-mannosyl-L-rhamnosyl-D-galactose-1-diphospholipid D-abequosyltransferase; trihexose diphospholipid abequosyltransferase; CDP-abequose:alpha-D-Man-(1->4)-alpha-L-Rha-(1->3)-alpha-D-Gal-PP-Und alpha-1,3-abequosyltransferase
EC numbers: 2.4.1.60 (CDP-abequose:alpha-D-Man-(1->4)-alpha-L-Rha-(1->3)-alpha-D-Gal-PP-Und alpha-1,3-abequosyltransferase)
Source identifiers: ModelSEED rxn19022
MetaNetX MNXR175244
